Acrinathrin: biotransformation pathway (enviPath, EAWAG-SOIL)

The route of degradation of acrinathrin has been investigated by Diehl in four soils using two different radio- labelling positions (benzyl- and dimethyl-label). Results from Hawkins (1990) were not validated due to poor mass balance. The soils from Diehl (2002) covered a range of characteristics (pH 5.5 – 7.8, OC 0.5% - 2.3%, texture sand – silt loam). Acrinathrin was metabolised in soil with the primary degradation step being cleavage of the fluoropropyl side chain to form DP-A, followed by further cleavage leading to the formation of 3-PBAc. The majority of the radioactivity was ultimately found as bound residues (max. 26.7 % AR for benzyl and 50.4% AR for dimethyl, 120 days) and CO2 (max. 68.8% AR for benzyl and 48 % AR for dimethyl, 120 days). The DP-A metabolite was 􏰆1% AR in four soils. The metabolite 3-PBAc occurred at a maximum of 1.4% AR. Three other unidentified components were also detected in soil, none of which individually exceeded 2.2% of applied radioactivity. All components were detected at very low levels (<5% AR) and were extremely transient in soil. Degradation of acrinathrin seemed to be lower in the sandy loam soil. Additionnal information was provided by the dark control from the photodegradation study. The dark control, which was incubated in the same conditions as for aerobic degradation studies, showed that extractable radioactivity was more important (94.8% after 30 days). Four main metabolites are identified. Metabolites DP-A and DP-A-A are considered as major as they reached respectively 9.7 and 10.5% AR at 30 days. Metabolite DP- DPB-A is a non-transient minor metabolite (5.7 and 7.6% AR at 21 and 30 days respectively). Metabolite A-A must be considered as it did not reach its maximum at the end of the study (5.7% at 30 days). Mineralisation and unextractable radioactivity are much lower than in Diehl study as their maximum are 0.2% and 8% respectively at 30 days.